# C-C chemokine receptor type 5

Organism: Homo sapiens
Source: CORUM
Cell line: HEK-293T cells
Purification: bioluminescence resonance energy transfer
Reference: PMID 19758998

CCR5 is expressed predominantly on macrophages differentiated from blood monocytes and Th1 cells activated in response to inflammatory stimuli. It is also expressed on nonimmune cells such as osteoclasts and VSMCs. CCR5 is a G protein-coupled receptor that binds multiple ligands, including CCL4 (MIP-1beta), CCL5 (RANTES), CCL3 (MIP-1alpha), CCL8 (MCP-2), and CCL3L1 (MIP-1alpha/LD78beta). Of these ligands, MIP-1alpha and MIP-1alpha/LD78beta are considered to be selective to CCR5. CCR5 has been shown to contribute to the survival of macrophages during inflammation and infection. CCR5 is important in Th1 cell recruitment and activation in inflammation. For nonleukocyte cell types, CCR5 is important for the formation of osteoclasts (PMID: 20360402).

Subunits (1):
- CCR5 (C-C motif chemokine receptor 5): C-C chemokine receptor type 5

Synonyms: CCR5 homomer
Functions: chemotaxis; inflammatory response; G protein-coupled receptor signaling pathway; osteoclast differentiation; chemokine-mediated signaling pathway
Disease: CCR2 and CCR5 modulate functions of monocytes/macro- phages and Th1 cells as well as nonimmune cells and are both involved in the pathogenesis of animal models of rheumatoid arthritis (RA), Crohn’s disease (CD), transplant rejection, atherosclerosis, and accelerated intimal hyperplasia (AIH) (PMID: 20360402).
Drugs: Maraviroc is a CCR5 antagonist for the treatment of HIV/AIDS (PMID: 20360402).
